SEED subsystem: COG4319

Functional roles, each with the reactions it catalyses.

GTP cyclohydrolase I (EC 3.5.4.16) type 1
  rxn00299: H2O + GTP => Formate + H+ + 7,8-Dihydroneopterin 3'-triphosphate
  rxn00302: H2O + GTP <=> Formamidopyrimidine nucleoside triphosphate
  rxn03174: 2,5-Diamino-6-(5'-triphosphoryl-3',4'-trihydroxy-2'-oxopentyl)- amino-4-oxopyrimidine => H2O + 7,8-Dihydroneopterin 3'-triphosphate
  rxn03419: H2O + Formamidopyrimidine nucleoside triphosphate <=> Formate + H+ + 2,5-Diaminopyrimidine nucleoside triphosphate
  rxn03421: 2,5-Diaminopyrimidine nucleoside triphosphate <=> 2,5-Diamino-6-(5'-triphosphoryl-3',4'-trihydroxy-2'-oxopentyl)- amino-4-oxopyrimidine
Formyltetrahydrofolate deformylase (EC 3.5.1.10)
  rxn00691: H2O + 10-Formyltetrahydrofolate => Formate + H+ + Tetrahydrofolate
Dihydrofolate reductase (EC 1.5.1.3)
  rxn00686: NADP + Tetrahydrofolate <=> NADPH + H+ + Dihydrofolate
  rxn01602: NADP + Dihydrofolate <=> NADPH + H+ + Folate
Dihydroneopterin aldolase (EC 4.1.2.25)
  rxn02504: Dihydroneopterin <=> Glycolaldehyde + 6-hydroxymethyl dihydropterin
Dihydropteroate synthase (EC 2.5.1.15)
  rxn02200: ABEE + 6-hydroxymethyl dihydropterin <=> H2O + Dihydropteroate
  rxn02201: ABEE + 2-Amino-4-hydroxy-6-hydroxymethyl-7-8-dihydropteridinediphosphate => PPi + Dihydropteroate
2-amino-4-hydroxy-6-hydroxymethyldihydropteridine pyrophosphokinase (EC 2.7.6.3)
  rxn02503: ATP + 6-hydroxymethyl dihydropterin <=> AMP + H+ + 2-Amino-4-hydroxy-6-hydroxymethyl-7-8-dihydropteridinediphosphate

Class: Experimental Subsystems > Plant-Prokaryote DOE project